tounongsan
Homo sapiens, Comparative Toxicogenomics Database, MeSH C578967

Tounongsan results in decreased expression of protein:
- IL1B, IL6 (PMID 38213249)

Tounongsan results in increased expression of protein:
- IL10 (PMID 38213249)

Effects on cell and tissue processes:
- tounongsan results in increased positive regulation of CD4-positive, alpha-beta T cell proliferation, in Blood (PMID 38213249)
